MNXR152897: N-Acetyl-D-glucosamine(anhydrous)N-Acetylmuramyl-tetrapeptide amidase

Reaction: N-Acetyl-D-glucosamine(anhydrous)N-Acetylmuramic acid (MNXM3060) + L-alanine-D-glutamate-meso-2,6-diaminoheptanedioate-D-alanine (MNXM59271) = N-Acetyl-D-glucosamine(anhydrous)N-Acetylmuramyl-tetrapeptide (MNXM739017) + H2O (WATER)
Mass and charge balanced.
Compounds:
- N-Acetyl-D-glucosamine(anhydrous)N-Acetylmuramic acid (MNXM3060; biggM:anhgm), C19H29N2O12, charge -1, SMILES CC(=O)NC1=COC(CO)C(OC2OC(CO)C(O)C(O)C2NC(C)=O)C1OC(C)C(=O)[O-]
- L-alanine-D-glutamate-meso-2,6-diaminoheptanedioate-D-alanine (MNXM59271; biggM:LalaDgluMdapDala), C18H30N5O9, charge -1, SMILES CC([NH3+])C(=O)NC(CCCC(NC(=O)CCC(NC(=O)C(C)[NH3+])C(=O)[O-])C(=O)[O-])C(=O)[O-]
- N-Acetyl-D-glucosamine(anhydrous)N-Acetylmuramyl-tetrapeptide (MNXM739017; biggM:anhgm4p), C37H57N7O20, charge -2, SMILES CC(=O)NC1=COC(CO)C(OC2OC(CO)C(O)C(O)C2NC(C)=O)C1OC(C)C(=O)NC(C)C(=O)NC(CCC(=O)[O-])C(=O)NC(CCCC([NH3+])C(=O)[O-])C(=O)NC(C)C(=O)[O-]
- H2O (WATER; mnx:WATER), H2O, charge 0, SMILES [H]O[H]

The same reaction in each source database:
- BiGG AGM4PA (N-Acetyl-D-glucosamine(anhydrous)N-Acetylmuramyl-tetrapeptide amidase): L-alanine-D-glutamate-meso-2,6-diaminoheptanedioate-D-alanine + N-Acetyl-D-glucosamine(anhydrous)N-Acetylmuramic acid = N-Acetyl-D-glucosamine(anhydrous)N-Acetylmuramyl-tetrapeptide + H2O H2O
- BiGG AGM4PApp (N-Acetyl-D-glucosamine(anhydrous)N-Acetylmuramyl-tetrapeptide amidase (periplasm)): L-alanine-D-glutamate-meso-2,6-diaminoheptanedioate-D-alanine + N-Acetyl-D-glucosamine(anhydrous)N-Acetylmuramic acid = N-Acetyl-D-glucosamine(anhydrous)N-Acetylmuramyl-tetrapeptide + H2O H2O
